Organism: Haemophilus influenzae (strain ATCC 51907 / DSM 11121 / KW20 / Rd)

Sub-pathway: phosphatidylethanolamine from CDP-diacylglycerol
Step 2 of 2: Phosphatidylserine decarboxylase proenzyme, gene psd (HI_0160), UniProt P43789, EC 4.1.1.65
  a 1,2-diacyl-sn-glycero-3-phospho-L-serine + H(+) = a 1,2-diacyl-sn-glycero-3-phosphoethanolamine + CO2 [RHEA:20828]
  Cofactors: pyruvate
  Location: Cell membrane; Peripheral membrane protein
  Evidence for the pathway: by sequence model

Pathway: phosphatidylethanolamine biosynthesis (phospholipid metabolism) in Haemophilus influenzae (strain ATCC 51907 / DSM 11121 / KW20 / Rd).
